Organism: Prosthecochloris aestuarii DSM 271
Source: RegPrecise 3
Regulator type: Transcription factor
Regulation mode: repressor
Size: 2 genes in 1 operons
Method: comparative genomics reconstruction; positions are relative to the first gene's start codon

Regulated operons:
- groS-groL. Site: TTAGCACTCAACAAAAGAGAGTGCTAA at -106 (score 7.7). Genes: groS (Paes_0679): Heat shock protein 60 family co-chaperone GroES; groL (Paes_0680): Heat shock protein 60 family chaperone GroEL.

Regulon: HrcA regulon
Biological process: Heat shock response
Effector: Heat shock
Regulator family: HrcA
Regulator locus tag: Paes_1584
Regulog: HrcA - Chlorobiales
